Text mining of the figure suggests these Homo sapiens genes: NDP, FPGS, DHFR, DHPS

Caption: Folate structure and metabolic pathway. a Folates comprise a pteridine ring (red), a pABA molecule (blue) and a tail of gamma-linked L-glutamates (green). Different substituents at R1 and R2 characterize different vitamers which can be interconverted. b Schematic pathway of folate biosynthesis. Metabolites: H2NTP, into 7,8-dihydroneopterin triphosphate; H2NMP, 7,8-dihydroneopterin monophosphate; DHN, 7,8-dihydroneopterin; HMH2N, 6hydroxymethyl-7,8-dihydropterin; HMH2NDP, 6-hydroxymethyl-7,8-dihydroneopterin diphosphate; ADC, 4-amino-4-deoxychorismate; DHP, 7,8-dihydropteroate; DHF, 7,8-dihydrofolate; THF, tetrahydrofolate. Enzymes: GTPCHI, GTP cyclohydrolase I; PPase, phosphatase; DHNA, dihydroneopterin aldolase; HPPK, 2-amino-4-hydroxy-6-hydroxymethyldihydropterin pirophosphokinase; ADCS, aminodeoxychorismate synthase; ADCL, 4-amino-4-deoxychorismate lyase; DHPS, dihydropteroate synthase; DHFS, dihydrofolate synthase; DHFR, dihydrofolate reductase; FPGS, folylpolyglutamate synthase
Paper: Formation of folates by microorganisms: - towards the biotechnological production of this vitamin. José Luis Revuelta, et al. Appl Microbiol Biotechnol. 2018;102(20):8613-8620. PMC6153639, F1
Pathway figure: Folate structure and metabolic pathway
